SynGO synapse annotation of NLGN4X
Organism: Homo sapiens
Type: Gene Ontology causal activity model
Rationale: HA-NLGN4 (knocked into human NLGN4 gene at C-terminal to the extracellular sequence) subcellular localization was investigated in mixed cultures of excitatory and inhibitory neurons derived from human embryonic stem cells (ESCs). Figure 1k, S1k: confocal imaging of immunofluorescence labeling for Homer1, PSD-95 (DLG4), VGAT and VGLUT revealed that more than 80% of excitatory synapses were occupied by NLGN4-HA signal whereas less than 40% of inhibitory synapses were NLGN4-HA positive. Figure 1L, S1L: super-resolution microscopy (STORM) imaging with markers for pre- (Synapsin-1) and post- (PSD-95) synaptic compartments showed postsynaptic localization for NLGN4. Authors summarized their NLGN4 localization results as "we found that the NLGN4 expression pattern differs between mouse and human brain with predominant expression of human NLGN4 in cortex, that human neurons derived from ESCs produce cell type-dependent levels of NLGN4 and that the majority of synaptic human NLGN4 is localized to excitatory synapses." Based on the known transmembrane topology of this protein, "integral component of ... membrane" term was selected. Authors also reflect on their findings of Figures 3 and S3 as "This observation is consistent with our imaging data (Figure 1L) and with the notion that neuroligins are adhesion proteins of the postsynaptic membrane (Graf et al., 2004, Song et al., 1999).". Experimental description: Results: "We then aimed to investigate the subcellular localization of NLGN4, but the lack of antibodies made direct labeling impossible. Thus, we knocked-in the human influenza hemagglutinin (HA) into the human NLGN4 gene (C-terminal to the extracellular sequence) in ESCs" Note that the NLGN4 protein used in this study is actually the X-linked variant; NLGN4X. Partial AA sequence from Figure S1A shows "TCPPDYTLTLRRSPDDIPL". Note that the last AA in this range is L, matching NLGN4X (while NLGN4Y sequence would be the same except for last AA, which should be F for the Y-linked variant). See further FASTA for uniprot records Q8N0W4 and Q8NFZ3

Annotated activities:
1. activity of NLGN4X [cell-based assay, confocal microscopy, knockout, super-resolution microscopy: PMID 31257103]
   occurs in: postsynaptic specialization membrane (part of GABA-ergic synapse (part of cerebral cortex)) [PMID 31257103]

Gene products: NLGN4X